Selenocystathionine (cpd29949) in ModelSEED biochemistry

Formed in:
- L-Serine + Selenohomocysteine <=> H2O + Selenocystathionine (rxn32860, EC 4.2.1.22)
- Selenocystathionine [inside] <=> Selenocystathionine [outside] (rxn33198)
- O-Acetyl-L-homoserine + Selenocysteine <=> Acetate + Selenocystathionine (rxn35477)
- H+ + O-Phospho-L-homoserine + Selenocysteine <=> Phosphate + Selenocystathionine (rxn35481)
- O-Succinyl-L-homoserine + Selenocysteine <=> Succinate + Selenocystathionine (rxn35489)
Consumed in:
- H2O + Selenocystathionine <=> NH3 + Pyruvate + Selenohomocysteine (rxn33072, EC 4.4.1.8)